Regulation of the Golgi via the GOLPH3 pathway
The GOLPH3 pathway regulates Golgi shape and function and is activated by DNA damage. Matthew D. Buschman, et al. Front Neurosci. 2015;9:362. PMC4595774, F1

Regulation of the Golgi via the GOLPH3 pathway. The GOLPH3 pathway links the Golgi to the actin cytoskeleton, which applies a tensile force to the Golgi that is essential for anterograde trafficking. The GOLPH3 pathway is subject to regulation by different mechanisms. Growth factor signaling increases Golgi PtdIns(4)P levels through translocation of SAC1 away from the Golgi to the ER (Blagoveshchenskaya et al., ). GOLPH3L is a GOLPH3 paralog that acts as a dominant negative inhibitor of the GOLPH3 pathway due to its ability to bind to PtdIns(4)P, while being unable to bind to MYO18A (Ng et al., ). GOLPH3L acts as a throttle to Golgi-to-plasma membrane trafficking in highly secretory cells. Upon DNA damage, DNA-PK activates the pathway by phosphorylation of GOLPH3 to enhance its interaction with MYO18A (Farber-Katz et al., ).

Possible Homo sapiens genes, matched automatically to the figure's text: GOLPH3L, GOLPH3, MYO18A
Possible Mus musculus genes, matched automatically to the figure's text: Golph3l, Golph3, Myo18a
